TNFRSF18 (tumor necrosis factor receptor superfamily, member 18)
Signalling relations curated in SPIKE. Organism: Homo sapiens.

Interacts with: TRAF1 (IP) [PMID 16713569]; TRAF2 (IP) [PMID 16713569]